(L-glutamyl)(n)-gamma-L-glutamyl-L-glutamyl-[protein] + L-glutamate + ATP = (L-glutamyl)(n+1)-gamma-L-glutamyl-L-glutamyl-[protein] + ADP + phosphate + H(+)
Rhea reaction RHEA:60148

Left side:
- (L-glutamyl)(n)-gamma-L-glutamyl-L-glutamyl-[protein]: POLYMER:15519; formula C10H12N2O6(C5H6NO3)n, charge (-2)(-1)n; polymer of CHEBI:143623
- L-glutamate [L-glutamate(1−)]: CHEBI:29985; formula C5H8NO4, charge -1; SMILES [NH3+][C@@H](CCC(=O)[O-])C(=O)[O-]
- ATP [ATP(4−)]: CHEBI:30616; formula C10H12N5O13P3, charge -4; SMILES Nc1ncnc2c1ncn2[C@@H]1O[C@H](COP(=O)([O-])OP(=O)([O-])OP(=O)([O-])[O-])[C@@H](O)[C@H]1O
Right side:
- (L-glutamyl)(n+1)-gamma-L-glutamyl-L-glutamyl-[protein]: POLYMER:15675; formula C10H12N2O6(C5H6NO3)n+1, charge (-2)(-1)n+1; polymer of CHEBI:143623
- ADP [ADP(3−)]: CHEBI:456216; formula C10H12N5O10P2, charge -3; SMILES Nc1ncnc2c1ncn2[C@@H]1O[C@H](COP(=O)([O-])OP(=O)([O-])[O-])[C@@H](O)[C@H]1O
- phosphate [hydrogenphosphate]: CHEBI:43474; formula HO4P, charge -2; SMILES O=P([O-])([O-])O
- H(+) [hydron]: CHEBI:15378; formula H, charge 1; SMILES [H+]
Status: approved, chemically balanced.
Gene Ontology function: GO:0106438 protein-glutamic acid ligase activity, elongating
Comment: For elongation, n is normally in the range of 3-8. For tubulin, the highest number known is n=21.
General form of 1 reaction(s):
- (L-glutamyl)(n)-gamma-L-glutamyl-L-glutamyl-[tubulin] + L-glutamate + ATP = (L-glutamyl)(n+1)-gamma-L-glutamyl-L-glutamyl-[tubulin] + ADP + phosphate + H(+) (RHEA:69208)

Enzymes curated in Swiss-Prot (23 proteins, 9 organisms):
- Homo sapiens (Human): TTLL13, Tubulin polyglutamylase TTLL13 (A6NNM8; physiological direction left-to-right; curator inference; PMID:40593606); TTLL1, Polyglutamylase complex subunit TTLL1 (O95922; physiological direction left-to-right; by similarity); TTLL9, Probable tubulin polyglutamylase TTLL9 (Q3SXZ7; physiological direction left-to-right; by similarity); TTLL5, Tubulin polyglutamylase TTLL5 (Q6EMB2; physiological direction left-to-right; by similarity); TTLL7, Tubulin polyglutamylase TTLL7 (Q6ZT98; physiological direction left-to-right; experimental; PMID:16901895, PMID:25959773); TTLL6, Tubulin polyglutamylase TTLL6 (Q8N841; physiological direction left-to-right; by similarity); TTLL11, Tubulin polyglutamylase TTLL11 (Q8NHH1; physiological direction left-to-right; by similarity)
- Legionella pneumophila subsp. pneumophila (strain Philadelphia 1 / ATCC 33152 / DSM 7513): sidJ, Calmodulin-dependent glutamylase SidJ (Q5ZTK6; experimental; PMID:31123136, PMID:31330531, PMID:31330532)
- Mus musculus (Mouse): Ttll9, Probable tubulin polyglutamylase TTLL9 (A2APC3; physiological direction left-to-right; curator inference; PMID:27257088); Ttll6, Tubulin polyglutamylase TTLL6 (A4Q9E8; physiological direction left-to-right; experimental; PMID:17499049, PMID:20530212, PMID:21074048, PMID:26829768, PMID:32747782); Ttll7, Tubulin polyglutamylase TTLL7 (A4Q9F0; physiological direction left-to-right; experimental; PMID:16901895, PMID:17499049, PMID:19152315); Ttll11, Tubulin polyglutamylase TTLL11 (A4Q9F4; physiological direction left-to-right; experimental; PMID:17499049, PMID:20530212); Ttll13, Tubulin polyglutamylase TTLL13 (A4Q9F6; physiological direction left-to-right; experimental; PMID:17499049); Ttll5, Tubulin polyglutamylase TTLL5 (Q8CHB8; physiological direction left-to-right; experimental; PMID:17499049); Ttll1, Polyglutamylase complex subunit TTLL1 (Q91V51; physiological direction left-to-right; curator inference; PMID:15890843)
- Xenopus tropicalis (Western clawed frog) (Silurana tropicalis): ttll7, Tubulin polyglutamylase TTLL7 (F7E540; physiological direction left-to-right; experimental; PMID:26875866)
- Bos taurus (Bovine): TTLL1, Polyglutamylase complex subunit TTLL1 (Q0VC71; physiological direction left-to-right; by similarity); TTLL9, Probable tubulin polyglutamylase TTLL9 (Q3SZH6; physiological direction left-to-right; by similarity)
- Chlorocebus aethiops (Green monkey) (Cercopithecus aethiops): TTLL5, Tubulin polyglutamylase TTLL5 (Q6EEF3; physiological direction left-to-right; by similarity)
- Danio rerio (Zebrafish) (Brachydanio rerio): ttll6, Tubulin polyglutamylase ttll6 (A8CVX7; physiological direction left-to-right; by similarity)
- Pongo abelii (Sumatran orangutan) (Pongo pygmaeus abelii): TTLL5, Tubulin polyglutamylase TTLL5 (Q5R978; physiological direction left-to-right; by similarity)
- Rattus norvegicus (Rat): Ttll1, Polyglutamylase complex subunit TTLL1 (Q5PPI9; physiological direction left-to-right; by similarity); Ttll9, Probable tubulin polyglutamylase TTLL9 (Q641W7; physiological direction left-to-right; by similarity)

Literature: PMID:25957412, PMID:15890843, PMID:17499049, PMID:1720781
